B4GALT7: pathway-derived functional interactions
Reactome functional interaction network. Organism: Homo sapiens.

- B4GALT7 acts on [catalysis] AGRN, BCAN, BGN, CSPG4, CSPG5, DCN, GPC1, GPC2, GPC3, GPC4, GPC5, GPC6, HSPG2, NCAN, SDC1, SDC2, SDC3, SDC4, VCAN.